Reaction: malonyl-CoA:malonyl-CoA malonyltransferase ((2E,5S,6E,8E,10E)-5-hydroxydodeca-2,6,8,10-tetraenal-forming)
KEGG reaction R12337

[Equation]
6 Malonyl-CoA + 5 NADPH + NADH + 6 H+ <=> (2E,5S,6E,8E,10E)-5-Hydroxydodeca-2,6,8,10-tetraenal + 6 CoA + 5 NADP+ + NAD+ + 6 CO2 + 4 H2O

[Compounds]
  H2O (C00001, H2O)
  NAD+ (C00003, C21H28N7O14P2)
  NADH (C00004, C21H29N7O14P2)
  NADPH (C00005, C21H30N7O17P3)
  NADP+ (C00006, C21H29N7O17P3)
  CoA (C00010, C21H36N7O16P3S)
  CO2 (C00011, CO2)
  H+ (C00080, H)
  Malonyl-CoA (C00083, C24H38N7O19P3S)
  (2E,5S,6E,8E,10E)-5-Hydroxydodeca-2,6,8,10-tetraenal (C22087, C12H16O2)

[Enzymes]
  5-hydroxydodecatetraenal polyketide synthase (EC 2.3.1.281)

[Orthologs]
  5-hydroxydodecatetraenal polyketide synthase CpkA (cpkA, K23365)
  5-hydroxydodecatetraenal polyketide synthase CpkB (cpkB, K23366)
  5-hydroxydodecatetraenal polyketide synthase CpkC (cpkC, K23367)
